Organism: Homo sapiens
Assembly: Heterotetramer

Components:
1. IGLC7 (Immunoglobulin lambda constant 7, UniProt A0M8Q6), 2 copies
2. IGHG2 (Immunoglobulin heavy constant gamma 2, UniProt P01859), 2 copies

Reactome: R-HSA-182629
Evidence: biological system reconstruction evidence based on inference from background scientific knowledge used in manual assertion (ECO:0005547)
References: PMID 20176268

Complex: IgG2 - Ig lambda 7 immunoglobulin complex, constant regions
Complex Portal accession: CPX-6942
Also called: IgG antibody complex

Membrane-bound or secreted glycoprotein produced by B lymphocytes. In the recognition phase of humoral immunity, the membrane-bound immunoglobulins serve as receptors which, upon binding of a specific antigen, trigger the clonal expansion and differentiation of B lymphocytes into immunoglobulin-secreting plasma cells. Secreted immunoglobulins (also known as antibodies) mediate the effector phase of humoral immunity, which results in the elimination of bound antigens. IgG occurs predominantly in secreted form and is responsible for longlasting humoral immunity.

Properties: Immunoglobulins consist of two heavy (H) and two light (L) chain subunits. All subunits both contain extracellular constant and variable domains; the variable domains are omitted from this entry as they are unique to each B cell. The antigen binding site is formed by three regions of sequence variability (the complementarity determining regions, or CDRs) of one heavy chain pairing with the three CDRs of its associated light chain. The variable domains are assembled by a process called V-(D)-J rearrangement and can then be subjected to somatic hypermutations which, after exposure to antigen and selection, allow affinity maturation for a particular antigen. Thus, each immunoglobulin has two antigen binding sites with remarkable affinity for a specific antigen.

Gene Ontology: plasma membrane (GO:0005886); adaptive immune response (GO:0002250); antigen binding (GO:0003823); immunoglobulin receptor binding (GO:0034987); IgG immunoglobulin complex (GO:0071735); B cell receptor signaling pathway (GO:0050853); extracellular space (GO:0005615)